Caption: A. CyaA binds to the bent form of the CR3 receptor. A portion of the C-terminal hemolysin domain of CyaA then inserts into the plasma membrane, enabling translocation of the N-terminal catalytic adenylate cyclase (AC) domain. This transport event appears to require only calcium and a negative membrane potential. In the cytosol, AC converts ATP to cAMP in a reaction that depends on calmodulin (CaM). cAMP triggers a signaling cascade that inhibits CR3’s normal signal transduction pathway, which is activated when CR3’s natural ligand binds to CR3 in the extended conformation. Because normal CR3 signaling promotes phagocytosis and innate immunity, CyaA is thought to cripple the host defense response in this manner. B. Through its C-terminal receptor-binding HC-C domain, BoNT interacts with its host receptors, including the lipid receptor ganglioside and protein receptor SV2. Receptor-mediated endocytosis targets BoNT into endosomes (synaptic vesicles) in presynaptic nerve terminals. The low pH in this environment induces a toxin conformational change such that the HN domain is inserted into the synaptic vesicle membrane. Membrane-inserted HC acts as a channel, translocating the metalloprotease L chain into the cytosol, which remains associated with the H chain via a disulfide bond. The thioredoxin reductase-thioredoxin (TrxR-Trx) system present on the cytosolic side of the synaptic membrane reduces the BoNT disulfide bond, releasing the catalytic L chain into the cytosol. L chain cleaves cytosolic SNARE proteins to impair release of acetylcholine from the nerve terminals, leading to paralysis that characterizes botulism. C. Via its receptor-binding B (CTB) subunit, cholera toxin binds to ganglioside receptor on the surface of intestinal epithelial cells. This triggers endocytosis, driving the holotoxin to the ER. In the ER, the holotoxin targets to the ERAD membrane machinery (whose central component includes Hrd1, one of a few ER-resident E3 ubiquitin ligases) by the actions of the BiP chaperone and co-chaperone (ERdj5 and Grp170/Sil1) complex. An unidentified reductase reduces the disulfide bond in the catalytic A (CTA) subunit generating CTA1, which is in turn unfolded by PDI. Unfolded CTA1 retro-translocates into the cytosol by crossing the ERAD membrane channel postulated to be Hrd1. Although CTA1 is not ubiquitinated, an intact ubiquitination-deubiquitination cycle catalyzed by Hrd1 and the YOD1 deubiquitinase is required. In the cytosol, CTA1 activates a signaling cascade, leading to water secretion across epithelial cells that results in diarrhea.
Paper: Intracellular Trafficking of Bacterial Toxins. Jeffrey M. Williams, et al. Curr Opin Cell Biol. ;41:51-56. PMC4983527, F2
Pathway figure: Intracellular Trafficking of Bacterial Toxins
